FAM49B: innate immunity interactions
Curated in InnateDB. Organism: Homo sapiens.

- FAM49B interacts with ELAVL1 (physical association; FAM49B rna). anti bait coimmunoprecipitation, epithelial cell, cervical cancer cell line, PMID 19322201